Organism: Clostridioides difficile (strain 630) (Peptoclostridium difficile)

Sub-pathway: 5-formamido-1-(5-phospho-D-ribosyl)imidazole-4-carboxamide from 5-amino-1-(5-phospho-D-ribosyl)imidazole-4-carboxamide (10-formyl THF route)
Step 1 of 1: Bifunctional purine biosynthesis protein PurH, gene purH (CD630_02230), UniProt Q18CW0, EC 2.1.2.3, 3.5.4.10
  (6R)-10-formyltetrahydrofolate + 5-amino-1-(5-phospho-beta-D-ribosyl)imidazole-4-carboxamide = 5-formamido-1-(5-phospho-D-ribosyl)imidazole-4-carboxamide + (6S)-5,6,7,8-tetrahydrofolate [RHEA:22192]
  IMP + H2O = 5-formamido-1-(5-phospho-D-ribosyl)imidazole-4-carboxamide [RHEA:18445]
  Evidence for the pathway: by sequence model

Sub-pathway: IMP from 5-formamido-1-(5-phospho-D-ribosyl)imidazole-4-carboxamide
Step 1 of 1: Bifunctional purine biosynthesis protein PurH, gene purH (CD630_02230), UniProt Q18CW0, EC 2.1.2.3, 3.5.4.10
  (6R)-10-formyltetrahydrofolate + 5-amino-1-(5-phospho-beta-D-ribosyl)imidazole-4-carboxamide = 5-formamido-1-(5-phospho-D-ribosyl)imidazole-4-carboxamide + (6S)-5,6,7,8-tetrahydrofolate [RHEA:22192]
  IMP + H2O = 5-formamido-1-(5-phospho-D-ribosyl)imidazole-4-carboxamide [RHEA:18445]
  Evidence for the pathway: by sequence model

Pathway: IMP biosynthesis via de novo pathway (purine metabolism) in Clostridioides difficile (strain 630) (Peptoclostridium difficile).
